LY6G5B
Organism: Homo sapiens
Identifier: Q8NDX9
Protein name: Lymphocyte antigen 6 complex locus protein G5b

Regulation collected from pathway and interaction resources:
AR (Androgen receptor) regulates transcription of LY6G5B [HTRIdb; PMID 20610535]
FOXP3 (Forkhead box protein P3) regulates transcription of LY6G5B [HTRIdb; PMID 20554955]

Intercellular roles and location: ecm, extracellular, intracellular, secreted